Target: CD22
Organism: Homo sapiens
Identifier: P20273
Protein name: B-cell receptor CD22

Regulation collected from pathway and interaction resources:
1. PTPN6 (Tyrosine-protein phosphatase non-receptor type 6) acts on CD22 [BioGRID, DEPOD, HINT, HPRD, HPRD-phos, InnateDB, KEGG, NetPath, SPIKE, Wang; PMID 11356834, 8627166, 10228003, 9890995, 15588985, 7618087, 11551923, 17145710]
2. LYN (Tyrosine-protein kinase Lyn) activates (majority of sources) or inhibits CD22 [HINT, HPRD, InnateDB, PhosphoPoint, Reactome, SIGNOR, SPIKE, Wang; PMID 10748054, 8647200, 10228003, 32323266, 9586639, 17145710]
3. PTPRC (Receptor-type tyrosine-protein phosphatase C) acts on CD22 [Baccin2019, CellChatDB, CellPhoneDB, HINT, HPRD, ICELLNET, KEGG, Wang, connectomeDB2020; PMID 12115612, 10648410, 15240561, 16408005, 7537381]
4. SYK (Tyrosine-protein kinase SYK) acts on CD22 [HINT, HPRD, InnateDB, IntAct, NetPath, PhosphoPoint, SPIKE, Wang; PMID 8627166, 8647200, 12393534, 17145710]
5. HP (Haptoglobin) acts on CD22 [CellTalkDB, HPRD; PMID 9127741, 11967116]
6. ST6GAL1 (Beta-galactoside alpha-2,6-sialyltransferase 1) inhibits CD22 [CellTalkDB, Cellinker, HPRD, LRdb, SIGNOR, Wang, connectomeDB2020; PMID 1717156, 8702538]
7. FOXP1 (Forkhead box protein P1) represses transcription of CD22 [GOA; PMID 30111844]
8. SPI1 (Transcription factor PU.1) induces transcription of CD22 [ENCODE-distal, HOCOMOCO, RegNetwork, TRED, TRRUST, DoRothEA confidence A; PMID 15892171]
9. STAT1 (Signal transducer and activator of transcription 1-alpha/beta) induces transcription of CD22 [GEREDB, TRRUST, DoRothEA confidence D; PMID 12855573]
10. hsa-miR-19a targets the mRNA of CD22 [miRTarBase; PMID 24169826]
11. Glycosylation at Asn101 by ST6GAL1 [SIGNOR; PMID 8702538]
12. Dephosphorylation at Tyr762 by PTPN6 [HPRD; PMID 9890995]
13. Dephosphorylation at Tyr822 by PTPN6 [HPRD; PMID 9890995]
14. Binding partners, no direction known: AP2M1 [HPRD, SPIKE; PMID 12646615, 16713569]; ATP2B4 [HPRD, NetPath, SPIKE, Wang; PMID 15133509]; CD19 [HINT, HPRD, InnateDB; PMID 16408005, 9120258]; CD22 [HINT, InnateDB, NetPath; PMID 16408005, 28970495, 10373493, 10748054, 15133509, 8627166]; IGHM [HPRD, SPIKE; PMID 8475064, 14688345]; INPP5D [HPRD, NetPath, SPIKE, Wang; PMID 10748054, 10373493]; LCP2 [HPRD, NetPath, SPIKE, Wang; PMID 15668918]; PIK3R1 [HPRD, SPIKE; PMID 8647200, 17145710]; PLCG1 [HPRD, InnateDB, NetPath, SPIKE, Wang; PMID 8627166, 17145710]

Intercellular roles and location: adhesion, cell adhesion, cell surface, cell surface ligand, extracellular, intracellular, plasma membrane, plasma membrane transmembrane, receptor, transmembrane, transmembrane predicted
SIGNOR pathways: B-cell activation
NetPath pathways: B cell receptor (BCR)